# hsd17b8, hydroxysteroid (17-beta) dehydrogenase 8 (Danio rerio)

Lipid-related gene in the LIPID MAPS Proteome Database (LMP011502). Gene ID 64815. UniProt Q561S1.

Synonyms: KE6; fabgl; zgc:112550; si:dz12f11.4
Similarity: Belongs to the short-chain dehydrogenases/reductases (SDR) family.
GO function: oxidoreductase activity (IEA)
Domains: Glucose/ribitol dehydrogenase; NAD(P)-binding domain; Short-chain dehydrogenase/reductase SDR; Short-chain dehydrogenase/reductase, conserved site